2-Octaprenyl3-methyl-6-methoxy- 1,4-benzoquinol (cpd15361) in ModelSEED biochemistry

formula C48H74O3, charge 0, mass 698.0; SMILES COc1cc(O)c(C)c(C/C=C(\C)CC/C=C(\C)CC/C=C(\C)CC/C=C(\C)CC/C=C(\C)CC/C=C(\C)CC/C=C(\C)CCC=C(C)C)c1O; InChIKey HDSGDGSLNMIMKU-KFSSTAEESA-N

Synonyms: 2-Octaprenyl-3-methyl-6-methoxy- 1,4-benzoquinol; 2-Octaprenyl-3-methyl-6-methoxy-1-4-benzoquinol; 2-octaprenyl-3-methyl-6-methoxy-1,4-benzenediol; 2-octaprenyl-3-methyl-6-methoxy-1,4-benzoquinol; 2-octaprenyl-3-methyl-6-methoxyhydroquinone; 2-octaprenyl-3-methyl-6-methoxyquinol; 3-octaprenyl-2-methyl-5-methoxy-1,4-benzoquinol; 5-methoxy-2-methyl-3-[(2E,6E,10E,14E,18E,22E,26E)-3,7,11,15,19,23,27,31-octamethyldotriaconta-2,6,10,14,18,22,26,30-octaen-1-yl]benzene-1,4-diol

MetaCyc OCTAPRENYL-METHYL-METHOXY-BENZQ; ChEBI 60656; BiGG 2ommb, 2ommbl

Formed in:
- S-Adenosyl-L-methionine + 2-Octaprenyl-6-methoxy-1,4-benzoquinol <=> S-Adenosyl-homocysteine + H+ + 2-Octaprenyl3-methyl-6-methoxy- 1,4-benzoquinol (rxn09039, EC 2.1.1.201)
Consumed in:
- 0.5 O2 + 2-Octaprenyl3-methyl-6-methoxy- 1,4-benzoquinol <=> 2-Octaprenyl-3-methyl-5-hydroxy-6-methoxy-1,4-benzoquinol (rxn09040)
- 3 H2O + 2 ATP + NAD + 2-Octaprenyl3-methyl-6-methoxy- 1,4-benzoquinol <=> NADH + 2 ADP + 2 Phosphate + 3 H+ + 2-Octaprenyl-3-methyl-5-hydroxy-6-methoxy-1,4-benzoquinol (rxn09041)
- O2 + 2-Octaprenyl3-methyl-6-methoxy- 1,4-benzoquinol + Donor-H2 <=> H2O + 2-Octaprenyl-3-methyl-5-hydroxy-6-methoxy-1,4-benzoquinone + Acceptor (rxn20472, EC 1.14.-.-, 1.14.99.60)
- O2 + 2-Octaprenyl3-methyl-6-methoxy- 1,4-benzoquinol + Donor-H2 <=> H2O + 2-Octaprenyl-3-methyl-5-hydroxy-6-methoxy-1,4-benzoquinone + Sulfur-Acceptors (rxn49880)